Celf1 (CUGBP, Elav-like family member 1)
Mus musculus, PhosphoSitePlus regulatory sites

Protein type: Cell development/differentiation; RNA processing; RNA-binding
UniProt: P28659

Modified sites with a known effect (1):
- S302 phosphorylation: TSSGSSPsSSSSNSV | function: protein stabilization | process: translation, inhibited | PMID 28559429
